helvolic acid biosynthesis cytochrome C16-acyltransferase
KEGG ortholog K22731
Symbol: HELD2
